citrate-malate shuttle (Dmel)
Organism: Drosophila melanogaster
Type: Gene Ontology causal activity model
General: A new GO term for PB has been requested: citrate-malate shuttle
Gene products: Acly, Mdh1, sea

Activities:
1. ATP citrate synthase activity, enabled by Acly [sequence similarity: GO_REF:0000024]
   citrate(3-) (located in cytosol) => oxaloacetate(2-) (located in cytosol) + acetyl-CoA(4-) (located in cytosol) [GO_REF:0000024]
   occurs in: cytosol [GO_REF:0000024]

2. L-malate dehydrogenase (NAD+) activity, enabled by Mdh1 [direct assay: PMID 4313528]
   oxaloacetate(2-) (located in cytosol) => (S)-malate(2-) (located in cytosol) [PMID 4313528]
   occurs in: cytosol [PMID 109448]

3. malate transmembrane transporter activity, enabled by sea [direct assay: PMID 18515854]
   (S)-malate(2-) (located in cytosol) => (S)-malate(2-) (located in mitochondrial matrix) [PMID 18515854]
   occurs in: mitochondrial inner membrane [PMID 19654186]

4. citrate transmembrane transporter activity, enabled by sea [direct assay: PMID 18515854]
   citrate(3-) (located in mitochondrial matrix) => citrate(3-) (located in cytosol) [PMID 18515854]
   occurs in: mitochondrial inner membrane [PMID 19654186]